Organism: Thermoplasma acidophilum (strain ATCC 25905 / DSM 1728 / JCM 9062 / NBRC 15155 / AMRC-C165)

Sub-pathway: 5-phospho-alpha-D-ribose 1-diphosphate from D-ribose 5-phosphate (route I)
Step 1 of 1: Ribose-phosphate pyrophosphokinase, gene prs (Ta0119), UniProt Q9HLV6, EC 2.7.6.1
  D-ribose 5-phosphate + ATP = 5-phospho-alpha-D-ribose 1-diphosphate + AMP + H(+) [RHEA:15609]
  Cofactors: Mg(2+)
  Location: Cytoplasm
  Function: Involved in the biosynthesis of the central metabolite phospho-alpha-D-ribosyl-1-pyrophosphate (PRPP) via the transfer of pyrophosphoryl group from ATP to 1-hydroxyl of ribose-5-phosphate (Rib-5-P).
  Evidence for the pathway: by sequence model

Pathway: 5-phospho-alpha-D-ribose 1-diphosphate biosynthesis (metabolic intermediate biosynthesis) in Thermoplasma acidophilum (strain ATCC 25905 / DSM 1728 / JCM 9062 / NBRC 15155 / AMRC-C165).
